# Thiol:disulfide interchange protein DsbC (dsbC, PA3737)

Organism: Pseudomonas aeruginosa PAO1
Location: Periplasm
General function: Involved in cell redox homeostasis
Specific function: Acts as a disulfide isomerase, interacting with incorrectly folded proteins to correct non-native disulfide bonds. DsbG and DsbC are part of a periplasmic reducing system that controls the level of cysteine sulfenylation, and provides reducing equivalents to rescue oxidatively damaged secreted proteins. Acts by transferring its disulfide bond to other proteins and is reduced in the process. DsbC is reoxidized by DsbD

## Reactions
protein disulfide isomerase II (oxidized) + 2 Glutathione => protein disulfide isomerase II (reduced) + Glutathione disulfide
fused thiol:disulfide interchange protein (reduced) + protein disulfide isomerase II (oxidized) => fused thiol:disulfide interchange protein (oxidized) + protein disulfide isomerase II (reduced)

## Metabolites
Glutathione; Glutathione disulfide

## Gene Ontology
Process: cell redox homeostasis; cellular homeostasis; cellular process